EC 2.7.10.1: receptor protein-tyrosine kinase (BRENDA) (part 2 of 17)

Schmidt, L.; Duh, F.M.; Chen, F.; Kishida, T.; Glenn, G.; Choyke, P.; Scherer, S.W.; Zhuang, Z.; Lubensky, I.; Dean, M.; Allikmets, R.; Chidambaram, A.; Bergerheim, U.R.; Feltis, J.T.; Casadevall, C.; Zamarron, A.; Bernues, M.; Richard, S.; Lips, C.J.; Walther, M.M.; Tsui, L.C.; Geil, L.; Orcutt, M.L.; Stackhouse, T.; Zbar, B.; et al. Germline and somatic mutations in the tyrosine kinase domain of the MET proto-oncogene in papillary renal carcinomas (1997), Nat. Genet., 16, 68-73.
Organisms: Homo sapiens
Protein: MET (P08581)
Natural substrates and products: missense mutations located in the MET proto-oncogene lead to constitutive activation of the MET protein and papillary renal carcinomas
Names used: hepatocyte growth factor receptor

Adams, M.D.; Celniker, S.E.; Holt, R.A.; Evans, C.A.; Gocayne, J.D.; et al. The genome sequence of Drosophila melanogaster (2000), Science, 287, 2185-2195.
Organisms: Drosophila melanogaster
Protein: sev (P13368), htl (Q07407), Ror (Q24488), drl (Q27324)
Names used: BDNF/NT-3 growth factors receptor; HTL protein; RET oncogene protein; sevenless protein; tyrosine-protein kinase Dnt; tyrosine-protein kinase Drl; tyrosine-protein kinase transmembrane receptor Ror

Deloukas, P.; Matthews, L.H.; Ashurst, J.; Burton, J.; Gilbert, J.G.; et al. The DNA sequence and comparative analysis of human chromosome 20 (2001), Nature, 414, 865-871.
Organisms: Homo sapiens
Protein: FGFR1 (P11362), MERTK (Q12866)
Names used: basic fibroblast growth factor receptor 1

Birchmeier, C.; Birnbaum, D.; Waitches, G.; Fasano, O.; Wigler, M. Characterization of an activated human ros gene (1986), Mol. Cell. Biol., 6, 3109-3116.
Organisms: Homo sapiens
Protein: ROS1 (P08922)
Localisation: membrane (transmembrane protein)
Names used: proto-oncogene tyrosine-protein kinase ROS

Birchmeier, C.; O'Neill, K.; Riggs, M.; Wigler, M. Characterization of ROS1 cDNA from a human glioblastoma cell line (1990), Proc. Natl. Acad. Sci. USA, 87, 4799-4803.
Organisms: Homo sapiens
Protein: ROS1 (P08922)
Substrates and products: ATP + protein tyrosine -> ADP + protein tyrosine phosphate (specific for tyrosine)
Localisation: membrane (transmembrane protein)
Source tissue: cell culture (glioblastoma cell line SW-1088)
Cloning: isolation and characterization of human ROS1 cDNA
Names used: proto-oncogene tyrosine-protein kinase ROS

Matsushime, H.; Wang, L.H.; Shibuya, M. Human c-ros-1 gene homologous to the v-ros sequence of UR2 sarcoma virus encodes for a transmembrane receptorlike molecule (1986), Mol. Cell. Biol., 6, 3000-3004.
Organisms: Homo sapiens
Protein: ROS1 (P08922)
Localisation: membrane transmembrane protein
Names used: proto-oncogene tyrosine-protein kinase ROS

Ben-Neriah, Y.; Bauskin, A.R. Leukocytes express a novel gene encoding a putative transmembrane protein-kinase devoid of an extracellular domain (1988), Nature, 333, 672-676.
Organisms: Mus musculus
Protein: Ltk (P08923)
Localisation: membrane
Names used: leukocyte tyrosine kinase receptor

Bernards, A.; de la Monte, S.M. The ltk receptor tyrosine kinase is expressed in pre-B lymphocytes and cerebral neurons and uses a non-AUG translational initiator (1990), EMBO J., 9, 2279-2287.
Organisms: Mus musculus
Protein: Ltk (P08923)
Natural substrates and products: Ltk is expressed at a very low level in only a few cell lines and tissues and may be the receptor for a pre-B lymphocyte growth or differentiation factor
Localisation: membrane (transmembrane protein)
Source tissue: B-cell (only one out of seven mature B cell lines expressed ltk and the in vitro maturation of pre-B into B cells is in one case accompanied by the inactivation of ltk expression); brain (Ltk is expressed in adult, but not in embryonic brain, in neurons of the cerebral cortex and hippocampus, but not in the cerebellum)
Names used: leukocyte tyrosine kinase receptor; ltk receptor tyrosine kinase

Haase, V.H.; Snijders, A.J.; Cooke, S.M.; Teng, M.N.; Kaul, D.; Le Beau, M.M.; Bruns, G.A.; Bernards, A. Alternatively spliced ltk mRNA in neurons predicts a receptor with a larger putative extracellular domain (1991), Oncogene, 6, 2319-2325.
Organisms: Mus musculus
Protein: Ltk (P08923)
Natural substrates and products: human ltk gene maps to chromosome 15, bands q13-21, a region containing the breakpoint of a recurring chromosomal abnormality in B-cell non-Hodgkin lymphomas
Localisation: membrane (transmembrane protein)
Source tissue: brain (lymphoid ltk uses a CUG translational start codon and has a 110 amino acid putative extracellular domain. The predominant ltk mRNA in brain is alternatively spliced and predicts a protein with a substantially larger extracellular part); forebrain; neuron; pre-B-lymphocyte (lymphoid ltk uses a CUG translational start codon and has a 110 amino acid putative extracellular domain. The predominant ltk mRNA in brain is alternatively spliced and predicts a protein with a substantially larger extracellular part)
Post-translational modification: glycoprotein
Names used: leukocyte tyrosine kinase receptor

Snijders, A.J.; Haase, V.H.; Bernards, A. Four tissue-specific mouse ltk mRNAs predict tyrosine kinases that differ upstream of their transmembrane segment (1993), Oncogene, 8, 27-35.
Organisms: Mus musculus
Protein: Ltk (P08923)
Localisation: endoplasmic reticulum; membrane (transmembrane protein); two alternatively spliced mouse lymphocyte and brain ltk cDNAs predict small transmembrane tyrosine kinases that use CUG translational start codons and that differ upstream of their transmembrane segment. A human neuroblastoma ltk cDNA, includes a regular AUG start codon and predicts a more conventional receptor kinase with a larger N-terminal segment
Source tissue: brain; lymphocyte; neuroblastoma cell (C1300 cells)
Names used: leukocyte tyrosine kinase receptor

Snijders, A.J.; Ho, S.C.; Haase, V.H.; Pillai, S.; Bernards, A. A lymphocyte-specific Ltk tyrosine kinase isoform is retained in the endoplasmic reticulum in association with calnexin (1997), J. Biol. Chem., 272, 1297-1301.
Organisms: Mus musculus
Protein: Ltk (P08923)
Localisation: endoplasmic reticulum (lymphoid Ltk exhibits a dual Nexo/Ccyt and Ncyt/Cexo transmembrane topology in transfected cells)
Source tissue: lymphocyte (lymphoid Ltk exhibits a dual Nexo/Ccyt and Ncyt/Cexo transmembrane topology in transfected cells)
Names used: leukocyte tyrosine kinase receptor

Fernandez, R.; Tabarini, D.; Azpiazu, N.; Frasch, M.; Schlessinger, J. The Drosophila insulin receptor homolog: a gene essential for embryonic development encodes two receptor isoforms with different signaling potential (1995), EMBO J., 14, 3373-3384.
Organisms: Drosophila melanogaster
Protein: InR (P09208)
Natural substrates and products: activity of inr gene appears to be required in the embryonic epidermis and nervous system among others, since development of the cuticle, as well as the peripheral and central nervous systems are affected by inr mutations
Post-translational modification: proteolytic modification (INR proreceptor of 280000 Da is processed proteolytically to generate an insulin-binding alpha subunit of 120000 Da and a beta subunit of 170000 Da with protein tyrosine kinase domain)
Names used: insulin-like receptor

Nishida, Y.; Hata, M.; Nishizuka, Y.; Rutter, W.J.; Ebina, Y. Cloning of a Drosophila cDNA encoding a polypeptide similar to the human insulin receptor precursor (1986), Biochem. Biophys. Res. Commun., 141, 474-481.
Organisms: Drosophila melanogaster
Protein: InR (P09208)
Names used: insulin-like receptor

Petruzzelli, L.; Herrera, R.; Arenas-Garcia, R.; Fernandez, R.; Birnbaum, M.J.; Rosen, O.M. Isolation of a Drosophila genomic sequence homologous to the kinase domain of the human insulin receptor and detection of the phosphorylated Drosophila receptor with an anti-peptide antibody (1986), Proc. Natl. Acad. Sci. USA, 83, 4710-4714.
Organisms: Drosophila melanogaster
Protein: InR (P09208)
Source tissue: embryo (activity is greatest during embryogenesis)
Names used: insulin-like receptor

Ruan, Y.; Chen, C.; Cao, Y.; Garofalo, R.S. The Drosophila insulin receptor contains a novel carboxyl-terminal extension likely to play an important role in signal transduction (1995), J. Biol. Chem., 270, 4236-4243.
Organisms: Drosophila melanogaster
Protein: InR (P09208)
Names used: insulin-like receptor

De Parseval, N.; Bordereaux, D.; Gisselbrecht, S.; Sola, B. Reassessment of the murine c-fms proto-oncogene sequence (1993), Nucleic Acids Res., 21, 750.
Organisms: Mus musculus
Protein: Csf1r (P09581)
Names used: macrophage colony stimulating factor I receptor

Rothwell, V.M.; Rohrschneider, L.R. Murine c-fms cDNA: cloning, sequence analysis and retroviral expression (1987), Oncogene Res., 1, 311-324.
Organisms: Mus musculus
Protein: Csf1r (P09581)
Cloning: the c-fms clone is inserted into a retroviral vector containing a neomycin resistance gene and cell lines resistant to G418 are isolated, that express the protein
Names used: macrophage colony stimulating factor I receptor

Van der Geer, P.; Hunter, T. Identification of tyrosine 706 in the kinase insert as the major colony-stimulating factor 1 (CSF-1)-stimulated autophosphorylation site in the CSF-1 receptor in a murine macrophage cell line (1990), Mol. Cell. Biol., 10, 2991-3002.
Organisms: Mus musculus
Protein: Csf1r (P09581)
Source tissue: macrophage (BAC1.2F5 macrophage cell line)
Post-translational modification: phosphoprotein (CSF-1 receptor is phosphorylated on several different serine residues in vivo, stimulation with CSF-1 at 37°C results in rapid phosphorylation on Tyr at one major site, Tyr706, and one or two minor sites. CSF-1 receptors are capable of autophosphorylation at six to eight major sites in vitro)
Names used: macrophage colony stimulating factor I receptor

Yue, X.; Favot, P.; Dunn, T.L.; Cassady, A.I.; Hume, D.A. Expression of mRNA encoding the macrophage colony-stimulating factor receptor (c-fms) is controlled by a constitutive promoter and tissue-specific transcription elongation (1993), Mol. Cell. Biol., 13, 3191-3201.
Organisms: Mus musculus
Protein: Csf1r (P09581)
Source tissue: phagocyte (the c-fms protooncogene, is selectively expressed in immature and mature mononuclear phagocytes and trophoblasts); trophoblast (the c-fms protooncogene, is selectively expressed in immature and mature mononuclear phagocytes and trophoblasts)
Names used: macrophage colony stimulating factor I receptor; macrophage colony-stimulating factor receptor

Chi, K.D.; McPhee, R.A.; Wagner, A.S.; Dietz, J.J.; Pantazis, P.; Goustin, A.S. Integration of proviral DNA into the PDGF beta-receptor gene in HTLV-I-infected T-cells results in a novel tyrosine kinase product with transforming activity (1997), Oncogene, 15, 1051-1057.
Organisms: Homo sapiens
Protein: PDGFRB (P09619)
Source tissue: T-cell (HTLV-I-infected T-cells)
Variants: integration of proviral DNA into the PDGF beta-receptor gene in HTLV-I-infected T-cells results in a novel tyrosine kinase product with transforming activity
Names used: beta platelet-derived growth factor receptor; PDGF beta-receptor

Claesson-Welsh, L.; Eriksson, A.; Moren, A.; Severinsson, L.; Ek, B.; Ostman, A.; Betsholtz, C.; Heldin, C.H. cDNA cloning and expression of a human platelet-derived growth factor (PDGF) receptor specific for B-chain-containing PDGF molecules (1988), Mol. Cell. Biol., 8, 3476-3486.
Organisms: Homo sapiens
Protein: PDGFRB (P09619)
Cloning: PDGF receptor expressed in CHO cells
Names used: beta platelet-derived growth factor receptor

Gronwald, R.G.; Grant, F.J.; Haldeman, B.A.; Hart, C.E.; O'Hara, P.J.; Hagen, F.S.; Ross, R.; Bowen-Pope, D.F.; Murray, M.J. Cloning and expression of a cDNA coding for the human platelet-derived growth factor receptor: evidence for more than one receptor class (1988), Proc. Natl. Acad. Sci. USA, 85, 3435-3439.
Organisms: Homo sapiens
Protein: PDGFRB (P09619)
Cloning: expression in baby hamster kidney cells
Names used: beta platelet-derived growth factor receptor

Kazlauskas, A.; Cooper, J.A. Autophosphorylation of the PDGF receptor in the kinase insert region regulates interactions with cell proteins (1989), Cell, 58, 1121-1133.
Organisms: Homo sapiens
Protein: PDGFRB (P09619)
Substrates and products: autophosphorylation
Post-translational modification: phosphoprotein (two platelet-derived growth factor (PDGF)-dependent autophosphorylation sites in the beta subunit of the human PDGF receptor (PDGF-R). The major site of phosphorylation is Tyr857. Tyr751 is a second in vivo site and the major in vitro site. Autophosphorylation in the kinase insert region triggers the binding of the activated PDGF-R to specific cellular proteins, including a PI kinase whose activity is known to be stimulated by PDGF)
Names used: beta platelet-derived growth factor receptor

Roberts, W.M.; Look, A.T.; Roussel, M.F.; Sherr, C.J. Tandem linkage of human CSF-1 receptor (c-fms) and PDGF receptor genes (1988), Cell, 55, 655-661.
Organisms: Homo sapiens
Protein: PDGFRB (P09619)
Names used: beta platelet-derived growth factor receptor

Letwin, K.; Yee, S.P.; Pawson, T. Novel protein-tyrosine kinase cDNAs related to fps/fes and eph cloned using anti-phosphotyrosine antibody (1988), Oncogene, 3, 621-627.
Organisms: Rattus norvegicus
Protein: Ephb1 (P09759)
Names used: ephrin type-B receptor 1

Lhotak, V.; Greer, P.; Letwin, K.; Pawson, T. Characterization of elk, a brain-specific receptor tyrosine kinase (1991), Mol. Cell. Biol., 11, 2496-2502.
Organisms: Rattus norvegicus
Protein: Ephb1 (P09759)
Natural substrates and products: Elk tyrosine kinase may be involved in cell-cell interactions in the nervous system
Localisation: membrane
Source tissue: brain; testis
Names used: Elk tyrosine kinase; ephrin type-B receptor 1

Inoue, K.; Ikawa, S.; Semba, K.; Sukegawa, J.; Yamamoto, T.; Toyoshima, K. Isolation and sequencing of cDNA clones homologous to the v-fgr oncogene from a human B lymphocyte cell line, IM-9 (1987), Oncogene, 1, 301-304.
Organisms: Homo sapiens, Rattus norvegicus
Protein: DDR1 (Q08345) [Homo sapiens]; Ephb1 (P09759) [Rattus norvegicus]
Cloning: isolation and sequencing of cDNA clones [Rattus norvegicus]
Names used: Elk tyrosine kinase [Rattus norvegicus]; ephrin type-B receptor 1 [Rattus norvegicus]; epithelial discoidin domain receptor 1 [Homo sapiens]

Katamine, S.; Notario, V.; Rao, C.D.; Miki, T.; Cheah, M.S.; Tronick, S.R.; Robbins, K.C. Primary structure of the human fgr proto-oncogene product p55c-fgr (1988), Mol. Cell. Biol., 8, 259-266.
Organisms: Rattus norvegicus
Protein: Ephb1 (P09759)
Source tissue: mononuclear cell (normal peripheral blood mononuclear cell)
Names used: Elk tyrosine kinase

Nishizawa, M.; Semba, K.; Yoshida, M.C.; Yamamoto, T.; Sasaki, M.; Toyoshima, K. Structure, expression, and chromosomal location of the human c-fgr gene (1986), Mol. Cell. Biol., 6, 511-517.
Organisms: Rattus norvegicus
Protein: Ephb1 (P09759)
Cloning: the gene for c-fgr is located on chromosome 1
Names used: Elk tyrosine kinase

Fleischman, R.A. Human piebald trait resulting from a dominant negative mutant allele of the c-kit membrane receptor gene (1992), J. Clin. Invest., 89, 1713-1717.
Organisms: Homo sapiens
Protein: KIT (P10721)
Natural substrates and products: human piebald trait resulting from a dominant negative mutant allele of the c-kit membrane receptor gene
Variants: human piebald trait resulting from a dominant negative mutant allele of the c-kit membrane receptor gene
Names used: mast/stem cell growth factor receptor

Furitsu, T.; Tsujimura, T.; Tono, T.; Ikeda, H.; Kitayama, H.; Koshimizu, U.; Sugahara, H.; Butterfield, J.H.; Ashman, L.K.; Kanayama, Y.; et al. Identification of mutations in the coding sequence of the proto-oncogene c-kit in a human mast cell leukemia cell line causing ligand-independent activation of c-kit product (1993), J. Clin. Invest., 92, 1736-1744.
Organisms: Homo sapiens
Protein: KIT (P10721)
Natural substrates and products: mutations in the coding sequence of the proto-oncogene c-kit in a human mast cell leukemia cell line causing ligand-independent activation of c-kit product
Substrates and products: ATP + phosphatidylinositol 3-kinase -> ADP + phosphorylated phosphatidylinositol 3-kinase (binding of c-kit ligand, stem cell factor SCF to c-kit receptor c-kitR is known to activate c-kitR tyrosine kinase, thereby leading to autophosphorylation of c-kitR on Tyr and to association of c-kitR with substrates such as phosphatidylinositol 3-kinase); ATP + protein tyrosine -> ADP + protein tyrosine phosphate (binding of c-kit ligand, stem cell factor SCF to c-kit receptor c-kitR is known to activate c-kitR tyrosine kinase, thereby leading to autophosphorylation of c-kitR on Tyr and to association of c-kitR with substrates such as phosphatidylinositol 3-kinase)
Source tissue: cell culture (mast cell leukemia cell line HMC-1)
Variants: conversion of Asp-816 to Val in human c-kitR may be an activating mutation and responsible for the constitutive activation of c-kitR in HMC-1 cells
Names used: c-kitR tyrosine kinase; mast/stem cell growth factor receptor

Giebel, L.B.; Spritz, R.A. Mutation of the KIT (mast/stem cell growth factor receptor) protooncogene in human piebaldism (1991), Proc. Natl. Acad. Sci. USA, 88, 8696-8699.
Organisms: Homo sapiens
Protein: KIT (P10721)
Variants: piebaldism is an autosomal dominant genetic disorder that results from Gly664Arg mutations within the tyrosine kinase domain of the c-Kit protooncogene
Names used: mast/stem cell growth factor receptor

Giebel, L.B.; Strunk, K.M.; Holmes, S.A.; Spritz, R.A. Organization and nucleotide sequence of the human KIT (mast/stem cell growth factor receptor) proto-oncogene (1992), Oncogene, 7, 2207-2217.
Organisms: Homo sapiens
Protein: KIT (P10721)
Names used: mast/stem cell growth factor receptor

Nishida, T.; Hirota, S.; Taniguchi, M.; Hashimoto, K.; Isozaki, K.; Nakamura, H.; Kanakura, Y.; Tanaka, T.; Takabayashi, A.; Matsuda, H.; Kitamura, Y. Familial gastrointestinal stromal tumours with germline mutation of the KIT gene (1998), Nat. Genet., 19, 323-324.
Organisms: Homo sapiens
Protein: KIT (P10721)
Names used: mast/stem cell growth factor receptor

Riva, P.; Milani, N.; Gandolfi, P.; Larizza, L. A 12-bp deletion (7818del12) in the c-kit protooncogene in a large Italian kindred with piebaldism (1995), Hum. Mutat., 6, 343-345.
Organisms: Homo sapiens
Protein: KIT (P10721)
Names used: mast/stem cell growth factor receptor

Spritz, R.A.; Giebel, L.B.; Holmes, S.A. Dominant negative and loss of function mutations of the c-kit (mast/stem cell growth factor receptor) proto-oncogene in human piebaldism (1992), Am. J. Hum. Genet., 50, 261-269.
Organisms: Homo sapiens
Protein: KIT (P10721)
Variants: c-kit gene mutations in three patients with piebaldism: a missense substitution Phe584-Leu, within the tyrosine kinase domain, is associated with a severe piebald phenotype, whereas two different frameshifts, within codons 561 and 642, are both associated with a variable and relatively mild piebald phenotype
Names used: mast/stem cell growth factor receptor

Spritz, R.A.; Holmes, S.A.; Itin, P.; Kuster, W. Novel mutations of the KIT (mast/stem cell growth factor receptor) proto-oncogene in human piebaldism (1993), J. Invest. Dermatol., 101, 22-25.
Organisms: Homo sapiens
Protein: KIT (P10721)
Natural substrates and products: piebaldism results from mutations of the KIT proto-oncogene, which encodes the cellular receptor transmembrane tyrosine kinase for mast/stem cell growth factor
Variants: piebaldism results from mutations of the KIT proto-oncogene, which encodes the cellular receptor transmembrane tyrosine kinase for mast/stem cell growth factor
Names used: mast/stem cell growth factor receptor

Yarden, Y.; Kuang, W.J.; Yang-Feng, T.; Coussens, L.; Munemitsu, S.; Dull, T.J.; Chen, E.; Schlessinger, J.; Francke, U.; Ullrich, A. Human proto-oncogene c-kit: a new cell surface receptor tyrosine kinase for an unidentified ligand (1987), EMBO J., 6, 3341-3351.
Organisms: Homo sapiens
Protein: KIT (P10721)
Natural substrates and products: functions as a cell surface receptor for an as yet unidentified ligand
Localisation: membrane (transmembrane protein)
Source tissue: glioblastoma cell
Post-translational modification: glycoprotein
Cloning: localized to chromosome 4
Names used: mast/stem cell growth factor receptor; p145c-kit

Choi, O.R.; Trainor, C.; Graf, T.; Beug, H.; Engel, J.D. A single amino acid substitution in v-erbB confers a thermolabile phenotype to ts167 avian erythroblastosis virus-transformed erythroid cells (1986), Mol. Cell. Biol., 6, 1751-1759.
Organisms: Avian erythroblastosis virus, Avian erythroblastosis virus ts167
Protein: V-ERBB (P11273) [Avian erythroblastosis virus, Avian erythroblastosis virus ts167]
Names used: tyrosine-protein kinase transforming protein erbB [Avian erythroblastosis virus]

Dionne, C.A.; Crumley, G.; Bellot, F.; Kaplow, J.M.; Searfoss, G.; Ruta, M.; Burgess, W.H.; Jaye, M.; Schlessinger, J. Cloning and expression of two distinct high-affinity receptors cross-reacting with acidic and basic fibroblast growth factors (1990), EMBO J., 9, 2685-2692.
Organisms: Homo sapiens
Protein: FGFR1 (P11362), FGFR2 (P21802)
Names used: basic fibroblast growth factor receptor 1; fibroblast growth factor receptor 2

Eisemann, A.; Ahn, J.A.; Graziani, G.; Tronick, S.R.; Ron, D. Alternative splicing generates at least five different isoforms of the human basic-FGF receptor (1991), Oncogene, 6, 1195-1202.
Organisms: Homo sapiens
Protein: FGFR1 (P11362)
Localisation: alternative splicing generates diverse FGF receptor isoforms
Names used: basic fibroblast growth factor receptor 1; basic-FGF receptor

Gutkind, J.S.; Link, D.C.; Katamine, S.; Lacal, P.; Miki, T.; Ley, T.J.; Robbins, K.C. A novel c-fgr exon utilized in Epstein-Barr virus-infected B lymphocytes but not in normal monocytes (1991), Mol. Cell. Biol., 11, 1500-1507.
Organisms: Homo sapiens
Protein: FGFR1 (P11362)
Source tissue: monocyte
Cloning: isolation of cDNA
Names used: basic fibroblast growth factor receptor 1; FGF receptor

Hattori, Y.; Odagiri, H.; Katoh, O.; Sakamoto, H.; Morita, T.; Shimotohno, K.; Tobinai, K.; Sugimura, T.; Terada, M. K-sam-related gene, N-sam, encodes fibroblast growth factor receptor and is expressed in T-lymphocytic tumors (1992), Cancer Res., 52, 3367-3371.
Organisms: Homo sapiens
Protein: FGFR1 (P11362)
Names used: basic fibroblast growth factor receptor 1

Hou, J.Z.; Kan, M.K.; McKeehan, K.; McBride, G.; Adams, P.; McKeehan, W.L. Fibroblast growth factor receptors from liver vary in three structural domains (1991), Science, 251, 665-668.
Organisms: Homo sapiens
Protein: FGFR1 (P11362)
Source tissue: liver
Names used: basic fibroblast growth factor receptor 1

Isacchi, A.; Bergonzoni, L.; Sarmientos, P. Complete sequence of a human receptor for acidic and basic fibroblast growth factors (1990), Nucleic Acids Res., 18, 1906.
Organisms: Homo sapiens
Protein: FGFR1 (P11362)
Source tissue: placenta
Names used: basic fibroblast growth factor receptor 1

Itoh, N.; Terachi, T.; Ohta, M.; Seo, M.K. The complete amino acid sequence of the shorter form of human basic fibroblast growth factor receptor deduced from its cDNA (1990), Biochem. Biophys. Res. Commun., 169, 680-685.
Organisms: Homo sapiens
Protein: FGFR1 (P11362)
Cloning: isolation of cDNA

Johnson, D.E.; Lee, P.L.; Lu, J.; Williams, L.T. Diverse forms of a receptor for acidic and basic fibroblast growth factors (1990), Mol. Cell. Biol., 10, 4728-4736.
Organisms: Homo sapiens
Protein: FGFR1 (P11362)
Names used: basic fibroblast growth factor receptor 1

Kiefer, M.C.; Baird, A.; Nguyen, T.; George-Nascimento, C.; Mason, O.B.; Boley, L.J.; Valenzuela, P.; Barr, P.J. Molecular cloning of a human basic fibroblast growth factor receptor cDNA and expression of a biologically active extracellular domain in a baculovirus system (1991), Growth Factors, 5, 115-127.
Organisms: Homo sapiens
Protein: FGFR1 (P11362)
Cloning: cloning of cDNA and expression of a biologically active extracellular domain in a baculovirus system
Names used: basic fibroblast growth factor receptor 1

Mohammadi, M.; Dionne, C.A.; Li, W.; Li, N.; Spivak, T.; Honegger, A.M.; Jaye, M.; Schlessinger, J. Point mutation in FGF receptor eliminates phosphatidylinositol hydrolysis without affecting mitogenesis (1992), Nature, 358, 681-684.
Organisms: Homo sapiens
Protein: FGFR1 (P11362)
Natural substrates and products: ATP + phospholipase C gamma -> ADP + phosphorylated phospholipase C gamma (growth factor-induced tyrosine phosphorylation of PLC gamma is essential for stimulation of phosphatidylinositol hydrolysis in vitro and in vivo)
Substrates and products: ATP + phospholipase C gamma -> ADP + phosphorylated phospholipase C gamma
Post-translational modification: phosphoprotein (phosphorylation of the conserved Tyr 766 of the FGF receptor is essential for phosphorylation of PLC gamma and for hydrolysis of phosphatidylinositol)
Variants: Y766F (the Y766F FGF receptor mutant is unable to associate with tyrosine-phosphorylate PLC gamma or to stimulate hydrolysis of phosphatidylinositol. Nevertheless, the Y766F FGF receptor mutant can be autophosphorylated, and can phosphorylate several cellular proteins and stimulate DNA synthesis)
Names used: basic fibroblast growth factor receptor 1

Mohammadi, M.; Schlessinger, J.; Hubbard, S.R. Structure of the FGF receptor tyrosine kinase domain reveals a novel autoinhibitory mechanism (1996), Cell, 86, 577-587.
Organisms: Homo sapiens
Protein: FGFR1 (P11362)
Crystal structure: crystal structure of the tyrosine kinase domain of fibroblast growth factor receptor 1 determined in its unliganded form to 2.0 A resolution and in complex with with an ATP analog to 2.3 angstrosms resolution. A dimeric form of FGFR1K is observed in the crystal structure
Names used: basic fibroblast growth factor receptor 1; FGFR1K; fibroblast growth factor receptor 1

Mohammadi, M.; McMahon, G.; Sun, L.; Tang, C.; Hirth, P.; Yeh, B.K.; Hubbard, S.R.; Schlessinger, J. Structures of the tyrosine kinase domain of fibroblast growth factor receptor in complex with inhibitors (1997), Science, 276, 955-960.
Organisms: Homo sapiens
Protein: FGFR1 (P11362)
Inhibitors (-): inhibitors based on an oxindole core, indolinones. Oxindole occupies the site in which theATP binds, whereas the moieties that extend from the oxindole contact residues in the hinge region between the two kinase lobes. The more specific inhibitor of FGFR1 induces a conformational change in the nucleotide-binding loop
Crystal structure: crystal structures of the tyrosine kinase domain of FGFR1 in complex with two inhibitors based on an oxindole core, indolinones
Names used: basic fibroblast growth factor receptor 1

Muenke, M.; Schell, U.; Hehr, A.; Robin, N.H.; Losken, H.W.; Schinzel, A.; Pulleyn, L.J.; Rutland, P.; Reardon, W.; Malcolm, S.; et al. A common mutation in the fibroblast growth factor receptor 1 gene in Pfeiffer syndrome (1994), Nat. Genet., 8, 269-274.
Organisms: Homo sapiens
Protein: FGFR1 (P11362)
Natural substrates and products: mutations in the fibroblast growth factor receptor-1 gene, which maps to 8p, cause one form of familial Pfeiffer syndrome. A C to G transversion in exon 5, predicting a proline to arginine substitution in the putative extracellular domain, is identified in all affected members of five unrelated PS families but not in any unaffected individuals
Names used: basic fibroblast growth factor receptor 1

Peters, K.G.; Marie, J.; Wilson, E.; Ives, H.E.; Escobedo, J.; Del Rosario, M.; Mirda, D.; Williams, L.T. Point mutation of an FGF receptor abolishes phosphatidylinositol turnover and Ca2+ flux but not mitogenesis (1992), Nature, 358, 678-681.
Organisms: Homo sapiens
Protein: FGFR1 (P11362)
Substrates and products: ATP + phospholipase C gamma -> ADP + phosphorylated phospholipase C gamma
Variants: Y766F (fibroblast growth factor receptor with the single point mutation fails to associate with PLC gamma in response to FGF. The mutant receptor also fails to mediate PtdIns hydrolysis and Ca2+ mobilization after FGF stimulation. However, the mutant receptor phosphorylats itself and several other cellular proteins, and it mediats mitogenesis in response to FGF)
Names used: basic fibroblast growth factor receptor 1

Basler, K.; Hafen, E. Control of photoreceptor cell fate by the sevenless protein requires a functional tyrosine kinase domain (1988), Cell, 54, 299-311.
Organisms: Drosophila melanogaster
Protein: sev (P13368)
Natural substrates and products: sevenless gene determines the fate of a single photoreceptor cell type in the eye of Drosophila
Variants: a single amino acid substitution in the ATP-binding site of the putative kinase domain results in the synthesis of an inactive sev protein unable to determine cell fate
Names used: sevenless protein

Bowtell, D.D.; Simon, M.A.; Rubin, G.M. Nucleotide sequence and structure of the sevenless gene of Drosophila melanogaster (1988), Genes Dev., 2, 620-634.
Organisms: Drosophila melanogaster
Protein: sev (P13368)
Names used: sevenless protein

Norton, P.A.; Hynes, R.O.; Rees, D.J. Sevenless: seven found? (1990), Cell, 61, 15-16.
Organisms: Drosophila melanogaster
Protein: sev (P13368)
Names used: sevenless protein

Oates, A.C.; Wollberg, P.; Achen, M.G.; Wilks, A.F. Sampling the genomic pool of protein tyrosine kinase genes using the polymerase chain reaction with genomic DNA (1998), Biochem. Biophys. Res. Commun., 249, 660-667.
Organisms: Drosophila melanogaster
Protein: sev (P13368), Ror (Q24488)
Names used: BDNF/NT-3 growth factors receptor; sevenless protein; tyrosine-protein kinase transmembrane receptor Ror

Woolford, J.; McAuliffe, A.; Rohrschneider, L.R. Activation of the feline c-fms proto-oncogene: multiple alterations are required to generate a fully transformed phenotype (1988), Cell, 55, 965-977.
Organisms: Felis silvestris
Protein: CSF1R (P13369)
Names used: macrophage colony stimulating factor I receptor

Wittbrodt, J.; Adam, D.; Malitschek, B.; Maueler, W.; Raulf, F.; Telling, A.; Robertson, S.M.; Schartl, M. Novel putative receptor tyrosine kinase encoded by the melanoma-inducing Tu locus in Xiphophorus (1989), Nature, 341, 415-421.
Organisms: Xiphophorus maculatus
Protein: xmrk (P13388)
Natural substrates and products: malignant melanoma in Xiphophorus fish hybrids is caused by the activity of a dominant oncogene Tu which codes for a receptor tyrosine kinase
Names used: melanoma receptor protein-tyrosine kinase

Hanze, J.; Berthold, A.; Klammt, J.; Gallaher, B.; Siebler, T.; Kratzsch, J.; Elmlinger, M.; Kiess, W. Cloning and sequencing of the complete cDNA encoding the human insulin receptor related receptor (1999), Horm. Metab. Res., 31, 77-79.
Organisms: Homo sapiens
Protein: INSRR (P14616)
Localisation: membrane (transmembrane enzyme)
Subunits: tetramer (heterotetrameric receptor)
Cloning: isolation of a full-length human IRR cDNA
Names used: insulin receptor-related protein; IRR

Shier, P.; Watt, V.M. Primary structure of a putative receptor for a ligand of the insulin family (1989), J. Biol. Chem., 264, 14605-14608.
Organisms: Cavia porcellus, Homo sapiens
Protein: INSRR (P14617) [Cavia porcellus]; INSRR (P14616) [Homo sapiens]
Natural substrates and products: IR-related protein is a receptor for insulin, IGF-I, IGF-II, or an as yet unidentified peptide hormone or growth factor belonging to the insulin family [Homo sapiens, Cavia porcellus]
Names used: insulin receptor-related protein [Homo sapiens, Cavia porcellus]

Goldstein, B.J.; Dudley, A.L. The rat insulin receptor: primary structure and conservation of tissue-specific alternative messenger RNA splicing (1990), Mol. Endocrinol., 4, 235-244.
Organisms: Rattus norvegicus
Protein: Insr (P15127)
Natural substrates and products: increased ERBB3 expression may play a role in some human malignancies
Names used: insulin receptor

Flores-Riveros, J.R.; Sibley, E.; Kastelic, T.; Lane, M.D. Substrate phosphorylation catalyzed by the insulin receptor tyrosine kinase. Kinetic correlation to autophosphorylation of specific sites in the beta subunit (1989), J. Biol. Chem., 264, 21557-21572.
Organisms: Mus musculus
Protein: Insr (P15208)
Substrates and products: ATP + protein tyrosine -> ADP + protein tyrosine phosphate (insulin stimulates sequential autophosphorylation of Tyr1148, Tyr1152 and Tyr1153. Transition from the doubly to the triply phosphorylated forms is primarily responsible for the activation of substrate phosphorylation)
Post-translational modification: phosphoprotein (insulin stimulates sequential autophosphorylation of Tyr 1148, Tyr1152 and Tyr1153. Transition from the doubly to the triply phosphorylated forms is primarily responsible for the activation of substrate phosphorylation)
Names used: insulin receptor